Pathway figure: Relationship between miR-144-5p and miR-19a-3p and the inflammasome pathway
Paper: miRNA Expression Profile in Whole Blood of Healthy Volunteers and Moderate Beer Consumption with Meals. Teresa Padro, et al. Nutrients. 2026 Jan;18(1). PMC12787979, F8
Candidate Homo sapiens genes, from OCR of the figure and alias matching: MYD88, NLRP3, CASP1, IL18, CASP8, IL1B, TP63, SMAD4

Caption: Relationship between miR-144-5p and miR-19a-3p and the inflammasome pathway. Molecular interaction between the miRNAs and their targets with the inflammasome obtained from IPA software. The direct targets for miR-144-5p and miR-19a-3p are indicated in green color. Predicted gene regulation is shown in orange (upregulation) or blue colors (downregulation) by MAP analysis. The green color refers to the effect of the miRNAs on their target genes. Molecules are shown according to their cell distribution. Direct and indirect molecular interactions are displayed as whole lines and dotted lines. Gray and yellow lines refer to low predictive power and inconsistent findings, respectively
